Reaction: acetyl-CoA (MNXM1104266) + acyl carrier protein = CoA (MNXM727276) + Acetyl-[pcp] (MNXM727672)
Not balanced or not checked.
Compounds:
- acetyl-CoA (MNXM1104266; chebi:57288), C23H34N7O17P3S, charge -4, SMILES CC(=O)SCCNC(=O)CCNC(=O)[C@H](O)C(C)(C)COP(=O)([O-])OP(=O)([O-])OC[C@H]1O[C@@H](N2C=NC3=C2N=CN=C3N)[C@H](O)[C@@H]1OP(=O)([O-])[O-]
- acyl carrier protein (named as in the source reaction)
- CoA (MNXM727276; chebi:57287), C21H32N7O16P3S, charge -4, SMILES CC(C)(COP(=O)([O-])OP(=O)([O-])OC[C@H]1O[C@@H](N2C=NC3=C2N=CN=C3N)[C@H](O)[C@@H]1OP(=O)([O-])[O-])[C@@H](O)C(=O)NCCC(=O)NCCS
- Acetyl-[pcp] (MNXM727672; chebi:2410), C2H3OS*, charge 0, SMILES [*]SC(C)=O

The same reaction in each source database:
- BiGG: Acetyl-ACP + Coenzyme A = Acyl carrier protein + Acetyl-CoA
- BiGG: Acetyl-ACP + Coenzyme A = Acetyl-CoA + Acyl carrier protein

Names: Acetyl-CoA ACP transacylase; Beta-ketoacyl-acyl-carrier-protein synthase III; Acetyl CoA ACP transacylase; beta-ketoacyl-[acyl-carrier-protein] synthase II; beta-ketoacyl-[acyl-carrier-protein] synthase III; [acyl-carrier-protein] S-acetyltransferase; beta-ketoacyl-[acyl-carrier-protein] synthase I; fatty-acid synthase system; fatty-acyl-CoA synthase system
EC numbers: 2.3.1.-; 2.3.1.179 (beta-ketoacyl-[acyl-carrier-protein] synthase II); 2.3.1.180 (beta-ketoacyl-[acyl-carrier-protein] synthase III); 2.3.1.38 ([acyl-carrier-protein] S-acetyltransferase); 2.3.1.41 (beta-ketoacyl-[acyl-carrier-protein] synthase I); 2.3.1.85 (fatty-acid synthase system); 2.3.1.86 (fatty-acyl-CoA synthase system)
Source identifiers: BiGG ACOATA, BiGG ACOATA_1, BiGG ACOATAm
MetaNetX MNXR152846
